Myl9 (MGI:MGI:2138915)
GO-CAM causal activity model. Organism: Mus musculus.

Annotated activities:
- Myl9 has myosin heavy chain binding; input Myo19 [physical interaction: PMID 24825904]
Other statements:
- Myl9 (located in Z disc (part of cardiac muscle cell)) [direct assay: PMID 21126233]
- Myl9 (located in stress fiber) [direct assay: PMID 21126233]
- Myl9 (part of myosin II complex) [direct assay: PMID 21126233]